PSPTO5027 regulon
Pseudomonas fluorescens Pf-5, RegPrecise 3

Regulator family: GntR/Others
Regulator locus tag: PFL_4301
Regulog: PSPTO5027 - Pseudomonadaceae
Regulator type: Transcription factor
Size: 1 genes in 1 operons
Method: comparative genomics reconstruction; positions are relative to the first gene's start codon

Regulated operons:
Operon PSPTO5027
  Site: AATTGTTGAACAATC at -27 (score 5.5)
  PSPTO5027 (PFL_4301): Transcriptional regulator, GntR family
